MNXR167305: reaction in the MetaNetX namespace

Reaction: hexadecanoyl-CoA (MNXM1106160) + 1-(9Z-octadecenoyl)-sn-glycero-3-phospho-L-serine (MNXM32944) = CoA (MNXM727276) + 1-(9Z)-octadecenoyl-2-hexadecanoyl-sn-glycero-3-phosphoserine (MNXM78796)
Mass and charge balanced.
Compounds:
- hexadecanoyl-CoA (MNXM1106160; chebi:57379), C37H62N7O17P3S, charge -4, SMILES CCCCCCCCCCCCCCCC(=O)SCCNC(=O)CCNC(=O)[C@H](O)C(C)(C)COP(=O)([O-])OP(=O)([O-])OC[C@H]1O[C@@H](N2C=NC3=C2N=CN=C3N)[C@H](O)[C@@H]1OP(=O)([O-])[O-]
- 1-(9Z-octadecenoyl)-sn-glycero-3-phospho-L-serine (MNXM32944; chebi:74617), C24H45NO9P, charge -1, SMILES CCCCCCCC/C=C\CCCCCCCC(=O)OC[C@@H](O)COP(=O)([O-])OC[C@H]([NH3+])C(=O)[O-]
- CoA (MNXM727276; chebi:57287), C21H32N7O16P3S, charge -4, SMILES CC(C)(COP(=O)([O-])OP(=O)([O-])OC[C@H]1O[C@@H](N2C=NC3=C2N=CN=C3N)[C@H](O)[C@@H]1OP(=O)([O-])[O-])[C@@H](O)C(=O)NCCC(=O)NCCS
- 1-(9Z)-octadecenoyl-2-hexadecanoyl-sn-glycero-3-phosphoserine (MNXM78796; chebi:74909), C40H75NO10P, charge -1, SMILES CCCCCCCC/C=C\CCCCCCCC(=O)OC[C@H](COP(=O)([O-])OC[C@H]([NH3+])C(=O)[O-])OC(=O)CCCCCCCCCCCCCCC

The same reaction in each source database:
- Rhea 37415: 1-(9Z-octadecenoyl)-sn-glycero-3-phospho-L-serine + hexadecanoyl-CoA = 1-(9Z)-octadecenoyl-2-hexadecanoyl-sn-glycero-3-phosphoserine + CoA
